Curated chemical-gene interactions, Comparative Toxicogenomics Database
Organism: Homo sapiens

The compound results in increased expression of protein:
- IL6 (PMID 15217654)

Interactions in context:
- Mefloquine inhibits the reaction [the compound results in increased activity of ABCC1 protein] (PMID 16004972)
- verlukast inhibits the reaction [the compound results in increased activity of ABCC1 protein] (PMID 16004972)
- Mefloquine inhibits the reaction [the compound results in increased activity of ABCC4 protein] (PMID 16004972)
- verlukast inhibits the reaction [the compound results in increased activity of ABCC4 protein] (PMID 16004972)
- GHRL protein results in increased secretion of the compound (PMID 18703674)
- GSTM2 protein affects the chemical synthesis of the compound (PMID 10905636)
- GSTM3 protein affects the chemical synthesis of the compound (PMID 10905636)

Compound: Prostaglandins E (MeSH D011458)
